# dapdiamide synthase
KEGG ortholog K22114
Symbol: ddaF
EC: 6.3.2.47

Reactions catalysed
  ATP + N(beta)-Epoxysuccinamoyl-DAP + L-Valine <=> ADP + Orthophosphate + N(beta)-Epoxysuccinamoyl-DAP-Val (R10941)
  ATP + 3-{[(2E)-4-Amino-4-oxobut-2-enoyl]amino}-L-alanine + L-Valine <=> ADP + Orthophosphate + Dapdiamide A (R10942)
  ATP + 3-{[(2E)-4-Amino-4-oxobut-2-enoyl]amino}-L-alanine + L-Isoleucine <=> ADP + Orthophosphate + Dapdiamide B (R10943)
  ATP + 3-{[(2E)-4-Amino-4-oxobut-2-enoyl]amino}-L-alanine + L-Leucine <=> ADP + Orthophosphate + Dapdiamide C (R10944)

Pathways
  Biosynthesis of various antibiotics (map00998)
  Metabolic pathways (map01100)
  Biosynthesis of secondary metabolites (map01110)

Modules
  Dapdiamides biosynthesis, L-2,3-diaminopropanoate => dapdiamide A/B/C (M00904)

Functional classification
  Enzymes > 6. Ligases > 6.3  Forming carbon-nitrogen bonds > 6.3.2  Acid-D-amino-acid ligases (peptide synthases) > 6.3.2.47  dapdiamide synthase

References
  Hollenhorst MA et al. The ATP-dependent amide ligases DdaG and DdaF assemble the fumaramoyl-dipeptide scaffold of the dapdiamide antibiotics. Biochemistry 48:10467-72 (2009) doi:10.1021/bi9013165
